Sp3 (MGI:MGI:1277166)
GO-CAM causal activity model. Organism: Mus musculus.

Annotated activities:
- Sp3 has DNA binding [sequence similarity: PMID 15820306]
- Sp3 has DNA-binding transcription factor activity [author statement supported by traceable reference: PMID 15282343]
- Sp3 has RNA polymerase II cis-regulatory region sequence-specific DNA binding; input Rag2 [direct assay: PMID 15094381]
- Sp3 has RNA polymerase II cis-regulatory region sequence-specific DNA binding [direct assay: PMID 17670746]
- Sp3 has chromatin binding [direct assay: PMID 15522233]
- Sp3 has cis-regulatory region sequence-specific DNA binding; input Dmd [direct assay: PMID 19943855]
- Sp3 has cis-regulatory region sequence-specific DNA binding; input Tert [direct assay: PMID 15511642]
- Sp3 has double-stranded DNA binding [direct assay: PMID 15282343]
- Sp3 acts causally upstream of or within embryonic process involved in female pregnancy [genetic interaction: PMID 17584888]
- Sp3 acts causally upstream of or within granulocyte differentiation [mutant phenotype: PMID 12676787]
- Sp3 acts causally upstream of or within lung development (results in development of lung) [genetic interaction: PMID 17584888]
- Sp3 acts causally upstream of or within trophectodermal cell differentiation (occurs in extraembryonic component; results in acquisition of features of trophoblast cell) [genetic interaction: PMID 17584888]
- Sp3 acts causally upstream of or within embryonic camera-type eye morphogenesis [genetic interaction: PMID 17584888]
- Sp3 acts causally upstream of or within erythrocyte differentiation [mutant phenotype: PMID 12676787]
- Sp3 acts causally upstream of or within T cell differentiation [mutant phenotype: PMID 12676787]
- Sp3 acts causally upstream of or within embryonic placenta development (results in development of placenta) [genetic interaction: PMID 17584888]
- Sp3 acts causally upstream of or within trophectodermal cell differentiation (occurs in placenta; results in acquisition of features of trophoblast cell) [genetic interaction: PMID 17584888]
- Sp3 acts causally upstream of or within B cell differentiation [mutant phenotype: PMID 12676787]
- Sp3 acts causally upstream of or within embryonic skeletal system development (results in development of skeleton) [genetic interaction: PMID 17584888]
- Sp3 acts causally upstream of or within regulation of DNA-templated transcription [author statement supported by traceable reference: PMID 15282343]
- Sp3 acts causally upstream of or within enucleate erythrocyte differentiation (occurs in blood; results in acquisition of features of erythrocyte) [genetic interaction: PMID 17584888]
- Sp3 acts causally upstream of or within in utero embryonic development [genetic interaction: PMID 17584888]
- Sp3 acts causally upstream of or within embryonic placenta development (results in development of extraembryonic component) [genetic interaction: PMID 17584888]
- Sp3 acts causally upstream of or within megakaryocyte differentiation (results in acquisition of features of megakaryocyte progenitor cell) [genetic interaction: PMID 17584888]
- Sp3 acts causally upstream of or within liver development (results in development of liver) [genetic interaction: PMID 17584888]
- Sp3 acts causally upstream of or within ossification [genetic interaction: PMID 17584888]
- Sp3 acts causally upstream of or within monocyte differentiation [mutant phenotype: PMID 12676787]
- Sp3 acts causally upstream of or within definitive hemopoiesis (occurs in blood) [genetic interaction: PMID 17584888]
- Sp3 acts causally upstream of or within natural killer cell differentiation [mutant phenotype: PMID 12676787]
Other statements:
- Sp3 (located in nucleus) [direct assay: PMID 15817708]